FBXO25 (F-box protein 25)
Signalling relations curated in SPIKE. Organism: Homo sapiens.

Interacts with: CUL1 (Y2H) [PMID 17145710]; SKP1 (Y2H) [PMID 17145710]